A glycan

Properties
Mass: 474.4
Composition: (Gal)1 (Glc)1 (LAra)1

Name of this glycan: (Gal)1 (Glc)1 (LAra)1
KEGG glycan G08377

Cross-references
CCSD
GlyTouCan: G28645ZQ
JCGGDB: JCGG-STR013942
